Estradiol 17beta-cyclopentylpropionate
KEGG compound C14640
Also called: Estradiol cypionate

## Properties
- Formula: C26H36O3
- Exact mass: 396.2664
- Mol weight: 396.56

## Comment
- Same as: D04063

## Cross-references
- CAS: 313-06-4
- PubChem: 17395640
- NIKKAJI: J5.661H
